Left side:
- (2E,13Z,16Z,19Z,22Z)-octacosapentaenoyl-CoA [(2E,13Z,16Z,19Z,22Z)-octacosapentaenoyl-CoA(4−)]: CHEBI:76428; formula C49H76N7O17P3S, charge -4; SMILES CCCCC/C=C\C/C=C\C/C=C\C/C=C\CCCCCCCCC/C=C/C(=O)SCCNC(=O)CCNC(=O)[C@H](O)C(C)(C)COP(=O)([O-])OP(=O)([O-])OC[C@H]1O[C@@H](n2cnc3c(N)ncnc32)[C@H](O)[C@@H]1OP(=O)([O-])[O-]
- NADPH [NADPH(4−)]: CHEBI:57783; formula C21H26N7O17P3, charge -4; SMILES NC(=O)C1=CN([C@@H]2O[C@H](COP(=O)([O-])OP(=O)([O-])OC[C@H]3O[C@@H](n4cnc5c(N)ncnc54)[C@H](OP(=O)([O-])[O-])[C@@H]3O)[C@@H](O)[C@H]2O)C=CC1
- H(+) [hydron]: CHEBI:15378; formula H, charge 1; SMILES [H+]
Right side:
- (13Z,16Z,19Z,22Z)-octacosatetraenoyl-CoA [(13Z,16Z,19Z,22Z)-octacosatetraenoyl-CoA(4−)]: CHEBI:74285; formula C49H78N7O17P3S, charge -4; SMILES CCCCC/C=C\C/C=C\C/C=C\C/C=C\CCCCCCCCCCCC(=O)SCCNC(=O)CCNC(=O)[C@H](O)C(C)(C)COP(=O)([O-])OP(=O)([O-])OC[C@H]1O[C@@H](n2cnc3c(N)ncnc32)[C@H](O)[C@@H]1OP(=O)([O-])[O-]
- NADP(+) [NADP(3−)]: CHEBI:58349; formula C21H25N7O17P3, charge -3; SMILES NC(=O)c1ccc[n+]([C@@H]2O[C@H](COP(=O)([O-])OP(=O)([O-])OC[C@H]3O[C@@H](n4cnc5c(N)ncnc54)[C@H](OP(=O)([O-])[O-])[C@@H]3O)[C@@H](O)[C@H]2O)c1
Reaction SMILES (left to right): CCCCC/C=C\C/C=C\C/C=C\C/C=C\CCCCCCCCC/C=C/C(=O)SCCNC(=O)CCNC(=O)[C@H](O)C(C)(C)COP(=O)([O-])OP(=O)([O-])OC[C@H]1O[C@@H](N2C=NC3=C2N=CN=C3N)[C@H](O)[C@@H]1OP(=O)([O-])[O-].NC(=O)C1=CN([C@@H]2O[C@H](COP(=O)([O-])OP(=O)([O-])OC[C@H]3O[C@@H](N4C=NC5=C4N=CN=C5N)[C@H](OP(=O)([O-])[O-])[C@@H]3O)[C@@H](O)[C@H]2O)C=CC1.[H+]>>CCCCC/C=C\C/C=C\C/C=C\C/C=C\CCCCCCCCCCCC(=O)SCCNC(=O)CCNC(=O)[C@H](O)C(C)(C)COP(=O)([O-])OP(=O)([O-])OC[C@H]1O[C@@H](N2C=NC3=C2N=CN=C3N)[C@H](O)[C@@H]1OP(=O)([O-])[O-].NC(=O)C1=CC=C[N+]([C@@H]2O[C@H](COP(=O)([O-])OP(=O)([O-])OC[C@H]3O[C@@H](N4C=NC5=C4N=CN=C5N)[C@H](OP(=O)([O-])[O-])[C@@H]3O)[C@@H](O)[C@H]2O)=C1
Status: approved, chemically balanced.

Literature: PMID:12482854

These participants make up RHEA:39367: (2E,13Z,16Z,19Z,22Z)-octacosapentaenoyl-CoA + NADPH + H(+) = (13Z,16Z,19Z,22Z)-octacosatetraenoyl-CoA + NADP(+)
Gene Ontology function: GO:0019166 trans-2-enoyl-CoA reductase (NADPH) activity
Specific form of: a very-long-chain 2,3-saturated fatty acyl-CoA + NADP(+) = a very-long-chain (2E)-enoyl-CoA + NADPH + H(+) (RHEA:14473)
